A lipid-related gene of Mus musculus (LIPID MAPS Proteome Database).

GO function: palmitoyl-CoA hydrolase activity (IDA)
GO process: fatty acid catabolic process (IDA)
GO component: cell body (IDA); cytosol (IDA); neuron projection (IDA)
Domains: HotDog domain; Thioesterase superfamily

This is Acot7, acyl-CoA thioesterase 7 (Mus musculus).